Candidate Homo sapiens genes, from OCR of the figure and alias matching: MYCN, ANXA2, TF, MTOR, ACSS2, FASN, SCD
Candidate Mus musculus genes, from OCR of the figure and alias matching: Mycn, Anxa2, Mtor, Acss2, Fasn, Acc

Caption: Proposed model of the mechanism by which super-enhancer-associated INSM2 promotes neuroblastoma progression
Paper: Super-enhancer-associated INSM2 regulates lipid metabolism by modulating mTOR signaling pathway in neuroblastoma. Haibo Cao, et al. Cell Biosci. 2022;12:158. PMC9482322, F7
Pathway figure: Super-enhancer-associated INSM2 regulates lipid metabolism by modulating mTOR signaling pathway in neuroblastoma
